Pathway figure: The TWEAK–Fn14 cytokine–receptor axis: discovery, biology and therapeutic targeting
Paper: The TWEAK–Fn14 cytokine–receptor axis: discovery, biology and therapeutic targeting. Jeffrey A. Winkles. Nat Rev Drug Discov. ;7(5):411-425. PMC3018765, F4
Possible Homo sapiens genes, matched automatically to the figure's text: TRAF4, TRAF6, TNFRSF12A, TRAF7, TRAF1, TRAF5, TRAF2, TRAF3

Caption: a | TWEAK is initially synthesized as a type II transmembrane protein (denoted here as membrane (m) TWEAK) but this protein can undergo intracellular proteolysis to generate a smaller, biologically active form that is released into the extracellular mileau (denoted here as soluble (s) TWEAK). As mTWEAK proteolytic processing does not occur with 100% efficiency, TWEAK can be detected on the surface of most cell types by fluorescence-activated cell-sorter analysis. It is established that sTWEAK can bind the Fn14 receptor and induce cellular responses, but it has not yet been reported that mTWEAK can act in a cell contact-dependent, juxtacrine manner to activate Fn14-positive cells. TWEAK is a trimeric cytokine, and it is likely that TWEAK binding promotes Fn14 trimerization, TNFR-associated factor (TRAF) association, signal pathway activation, changes in gene expression and thus, cellular responses. b | Ectopic Fn14 overexpression studies conducted in vitro have indicated that when cellular Fn14 levels are elevated to a certain threshold value, TWEAK-independent Fn14 signalling can occur. It is likely that Fn14 overexpression on the cell surface induces monomer trimerization and trimer multimerization, which then triggers TRAF association and the subsequent molecular and cellular events. It is not presently known if TWEAK-independent Fn14 signalling occurs in cells that naturally express high levels of Fn14 in vivo (for example, certain tumour cells).
